LexA regulon
Bradyrhizobium sp. BTAi1, RegPrecise 3

Biological process: SOS response
Effector: DNA damage
Regulator family: LexA
Regulator locus tag: BBta_4496
Regulog: LexA - Rhizobiales
Regulator type: Transcription factor
Regulation mode: repressor
Size: 15 genes in 10 operons
Method: comparative genomics reconstruction; positions are relative to the first gene's start codon

Regulated operons:
- lexA. Site: GTTCATGATTTGTTT at -124 (score 5.2). Genes: lexA (BBta_4496): SOS-response repressor and protease LexA (EC 3.4.21.88).
- uvrA. Site: GTTCTTCCTACGTTC at -108 (score 4.8). Genes: uvrA (BBta_4379): Excinuclease ABC subunit A.
- PF04055. Site: GTTCTTGTAATGTTC at -98 (score 4.9). Genes: PF04055 (BBta_2341): Radical SAM domain protein.
- recA. Sites: GAACATATTGCGAAC at -107 (score 1.6); GAACAGATCGGGTAC at -89 (score 1). Genes: recA (BBta_5453): Recombinase A.
- rna. Site: GTTCTTGAAATGTTC at -57 (score 4.9). Genes: rna (BBta_1732): Ribonuclease T2.
- imuA-imuB-dnaE2. Site: GAACGTATCATGAAC at -96 (score 1.7). Genes: imuA (BBta_2985): Predicted RecA/RadA recombinase; imuB (BBta_2986): DNA polymerase-like protein PA0670; dnaE2 (BBta_2987): DNA polymerase III alpha subunit (EC 2.7.7.7).
- ruvC-ruvA-cdd-ruvB. Site: GTTCCGTTTATGTTT at -47 (score 4.6). Genes: ruvC (BBta_6909): Crossover junction endodeoxyribonuclease RuvC (EC 3.1.22.4); ruvA (BBta_6908): Holliday junction DNA helicase RuvA; cdd (BBta_6907): Cytidine deaminase (EC 3.5.4.5); ruvB (BBta_6906): Holliday junction DNA helicase RuvB.
- yifB. Site: GTTCTTGCATTGTTC at -62 (score 5.1). Genes: yifB (BBta_0136): Conserved hypothetical protein.
- rmuC. Site: GTTCTCTATTCGTTC at -47 (score 5.1). Genes: rmuC (BBta_7338): DNA recombination protein RmuC.
- ssb. Site: GAACAAAACTGGAAC at -174 (score 1.2). Genes: ssb (BBta_4373): Single-stranded DNA-binding protein.
